# C1b-C1y:*-O2x:C1b+C8y-C1x+C8y; O1a-O2x:*-C1y:C8y-C8y
KEGG reaction class RC03577 (atom-type changes at the reaction centre, the different atoms and the matched atoms)

Substrate-product pairs:
* Naringenin / Phloretin
* Eriodictyol / 3-Hydroxyphloretin

Reactions:
* Eriodictyol + NADH + H+ <=> 3-Hydroxyphloretin + NAD+ (R13072)
* Naringenin + NADH + H+ <=> Phloretin + NAD+ (R13073)

Pathways:
* Degradation of flavonoids (rn00946)
* Metabolic pathways (rn01100)

Orthologs:
* flavanone/flavanol-cleaving reductase (K26178)
